DUSP6: innate immunity interactions
Curated in InnateDB. Organism: Homo sapiens.

E2F1 phsically associates with DUSP6 gene (physical association; DUSP6 DNA). chromatin immunoprecipitation assay, epithelial cell, cervical cancer cell line, PMID 24912499